# acyl-CoA-binding domain-containing protein 4/5
KEGG ortholog K27288
Symbol: ACBD4_5

[Diseases]
- Retinal dystrophy with leukodystrophy (H02689)

[Functional classification]
- KEGG Orthology (KO) > Brite Hierarchies > Protein families: genetic information processing > Membrane trafficking
- Membrane trafficking > Autophagy > Pexophagy > Other pexophagy associated proteins

[Genes in model organisms]
- Homo sapiens (human): ACBD4, ACBD5
- Mus musculus (house mouse): Acbd4, Acbd5
- Drosophila melanogaster (fruit fly): CG8814
- Rattus norvegicus (rat): Acbd4, Acbd5, Acbd5l1
- Danio rerio (zebrafish): acbd5b, acbd4, acbd5a

[Cross-references]
- TC: 1.R.1.1.1

[References]
- Nazarko TY et al. Peroxisomal Atg37 binds Atg30 or palmitoyl-CoA to regulate phagophore formation during pexophagy. J Cell Biol 204:541-57 (2014) PMID:24535825
